peptidoglycan maturation (meso-diaminopimelate containing) (MetaCyc pathway; reactions matched in BKMS-react)

- peptidoglycan glycosyltransferase (EC 2.4.1.129): nascent peptidoglycan with (L-alanyl-gamma-D-glutamyl-meso-2,6-diaminopimeloyl-D-alanyl-D-alanine) pentapeptide + Und-PP-[beta-D-GlcNAc-(1rarr4)]-MurNAc-L-Ala-gamma-D-Glu-meso-DAP-D-Ala-D-Ala = nascent peptidoglycan with (L-alanyl-gamma-D-glutamyl-meso-2,6-diaminopimeloyl-D-alanyl-D-alanine) pentapeptide + di-trans,octa-cis-undecaprenyl diphosphate
   note: natural substrates, generic
   ids: MetaCyc RXN-16650
- serine-type D-Ala-D-Ala carboxypeptidase (EC 3.4.16.4) [Escherichia coli K-12 dacA, dacB, dacC, dacD, ftsI, mrdA, mrcA, mrcB, yfeW; Bacillus subtilis subsp. subtilis str. 168 dacA, dacB, dacC, dacF, pbpA, pbpB, ponA, pbpC, pbpD, pbpF, pbpG, pbpH]: peptidoglycan internal segment with (L-alanyl-gamma-D-glutamyl-meso-2,6-diaminopimeloyl-D-alanine) tetrapeptide + nascent peptidoglycan with (L-alanyl-gamma-D-glutamyl-meso-2,6-diaminopimeloyl-D-alanyl-D-alanine) pentapeptide = nascent peptidoglycan with D,D cross-links (meso-diaminopimelate containing) + D-alanine
   note: natural substrates, generic
   ids: MetaCyc RXN-16659
- no enzyme assigned: nascent peptidoglycan with (L-alanyl-gamma-D-glutamyl-meso-2,6-diaminopimeloyl-D-alanine) tetrapeptide + peptidoglycan internal segment with (L-alanyl-gamma-D-glutamyl-meso-2,6-diaminopimeloyl-D-alanine) tetrapeptide = nascent peptidoglycan with L,D cross links (meso-diaminopimelate containing) + D-alanine
   note: natural substrates, generic
   ids: MetaCyc RXN-16660
- no enzyme assigned: nascent peptidoglycan with (L-alanyl-gamma-D-glutamyl-meso-2,6-diaminopimeloyl-D-alanine) tetrapeptide + glycine = nascent peptidoglycan with (L-alanyl-gamma-D-glutamyl-meso-2,6-diaminopimeloyl-glycine) tetrapeptide + D-alanine
   note: natural substrates, generic
   ids: MetaCyc RXN-16665
- serine-type D-Ala-D-Ala carboxypeptidase (EC 3.4.16.4) [Escherichia coli K-12 dacA, dacB, dacC, dacD, ftsI, mrdA, mrcA, mrcB, yfeW; Bacillus subtilis subsp. subtilis str. 168 dacA, dacB, dacC, dacF, pbpA, pbpB, ponA, pbpC, pbpD, pbpF, pbpG, pbpH]: nascent peptidoglycan with (L-alanyl-gamma-D-glutamyl-meso-2,6-diaminopimeloyl-D-alanyl-D-alanine) pentapeptide + H2O = nascent peptidoglycan with (L-alanyl-gamma-D-glutamyl-meso-2,6-diaminopimeloyl-D-alanine) tetrapeptide + D-alanine
   note: natural substrates, generic
   ids: MetaCyc RXN-16649
- no enzyme assigned: nascent peptidoglycan with (L-alanyl-gamma-D-glutamyl-meso-2,6-diaminopimeloyl-D-alanyl-D-alanine) pentapeptide = mature peptidoglycan with (L-alanyl-gamma-D-glutamyl-meso-2,6-diaminopimeloyl-D-alanyl-D-alanine) pentapeptide + di-trans,octa-cis-undecaprenyl diphosphate + H+
   note: natural substrates, generic
   ids: MetaCyc RXN-16685
- no enzyme assigned: nascent peptidoglycan with D,D cross-links (meso-diaminopimelate containing) = mature peptidoglycan with D,D cross-links (meso-diaminopimelate containing) + di-trans,octa-cis-undecaprenyl diphosphate + H+
   note: natural substrates, generic
   ids: MetaCyc RXN-16689
- no enzyme assigned: nascent peptidoglycan with L,D cross links (meso-diaminopimelate containing) = mature peptidoglycan with L,D cross-links (meso-diaminopimelate containing) + di-trans,octa-cis-undecaprenyl diphosphate + H+
   note: natural substrates, generic
   ids: MetaCyc RXN-16690
- no enzyme assigned: nascent peptidoglycan with (L-alanyl-gamma-D-glutamyl-meso-2,6-diaminopimeloyl-glycine) tetrapeptide = mature peptidoglycan with (L-alanyl-gamma-D-glutamyl-meso-2,6-diaminopimeloyl-glycine) tetrapeptide + H+ + di-trans,octa-cis-undecaprenyl diphosphate
   note: natural substrates, generic
   ids: MetaCyc RXN-16691
- Muramoyltetrapeptide carboxypeptidase (EC 3.4.17.13) [Escherichia coli K-12 ldcA, mepS]: nascent peptidoglycan with (L-alanyl-gamma-D-glutamyl-meso-2,6-diaminopimeloyl-D-alanine) tetrapeptide + H2O = nascent peptidoglycan with (L-alanyl-gamma-D-glutamyl-meso-2,6-diaminopimelate) tripeptide + D-alanine
   note: natural substrates, generic
   ids: MetaCyc RXN-16664
- no enzyme assigned: nascent peptidoglycan with (L-alanyl-gamma-D-glutamyl-meso-2,6-diaminopimeloyl-D-alanine) tetrapeptide = mature peptidoglycan (with L-alanyl-gamma-D-glutamyl-meso-2,6-diaminopimeloyl-D-alanine tetrapeptide) + di-trans,octa-cis-undecaprenyl diphosphate + H+
   note: natural substrates, generic
   ids: MetaCyc RXN-16687
- no enzyme assigned: nascent peptidoglycan with (L-alanyl-gamma-D-glutamyl-meso-2,6-diaminopimelate) tripeptide = mature peptidoglycan with (L-alanyl-gamma-D-glutamyl-meso-2,6-diaminopimelate) tripeptide + di-trans,octa-cis-undecaprenyl diphosphate + H+
   note: natural substrates, generic
   ids: MetaCyc RXN-16688
Gene names in square brackets are Swiss-Prot proteins with that EC number.